Pathway figure: Relationship of the three diseases at gene, pathway, module, and function levels and the biological mechanism of T2DM, CML, and PCa
Paper: Deciphering the scalene association among type‐2 diabetes mellitus, prostate cancer, and chronic myeloid leukemia via enrichment analysis of disease‐gene network. Qiong Liu, et al. Cancer Med. 2019 May;8(5):2268-2277. PMC6536925, F6
Automatic matches of the figure's words to Homo sapiens gene names (unchecked): MTOR, RND3, SGCD, PC

Caption: The relationship of the three diseases at gene, pathway, module, and function levels and the biological mechanism of T2DM, CML, and PCa. A, The comparison of genes, modules, functions, and pathways in T2DM, CML, and PCa. B, The biological mechanism for T2DM, CML, and PCa (pathways and processes related to T2DM, CML, and PCa are labeled with blue, green, and yellow, respectively. The solid line represents the pathways related to TKIs; the dotted line represents the direct targets related to TKIs)
